Valine, leucine, and isoleucine metabolism in an organism that the file does not name
Subsystem of Published model iCR744, a genome-scale metabolic model of an organism that the file does not name. It holds 18 reactions and 21 genes.
The model file names no subsystems; reactions are grouped by the subsystem or pathway that their identifiers have in BiGG, VMH, KEGG or MetaCyc, so a group may be only a fragment of its pathway.

1. dihydroxy-acid dehydratase (2,3-dihydroxy-3-methylbutanoate), EC 4.2.1.9
   23dhmb => 3mob + h2o  (cytoplasm)
   Genes: Rfer_0456 or Rfer_1921

2. 2-isopropylmalate synthase, EC 2.3.3.13
   3mob + accoa + h2o => 3c3hmp + coa + h  (cytoplasm)
   Genes: Rfer_2345

3. 2-isopropylmalate hydratase, EC 4.2.1.33
   2ippm + h2o <=> 3c3hmp  (cytoplasm)
   Genes: Rfer_1794 and Rfer_1795

4. valine transaminase, EC 2.6.1.42, 2.6.1.6
   akg + val-L <=> 3mob + glu-L  (cytoplasm)
   Genes: Rfer_0506

5. isoleucine transaminase, EC 2.6.1.42
   akg + ile-L <=> 3mop + glu-L  (cytoplasm)
   Genes: Rfer_0506

6. leucine transaminase (irreversible), EC 2.6.1.42, 2.6.1.6, 2.6.1.67
   4mop + glu-L => akg + leu-L  (cytoplasm)
   Genes: Rfer_2174 or Rfer_0506

7. 3-isopropylmalate dehydrogenase, EC 1.1.1.85
   3c2hmp + nad => 3c4mop + h + nadh  (cytoplasm)
   Genes: Rfer_1793

8. 2-Oxo-4-methyl-3-carboxypentanoate decarboxylation, EC 1.1.1.85
   3c4mop + h => 4mop + co2  (cytoplasm)
   Genes: Rfer_1793

9. 2-oxoisovalerate dehydrogenase (acylating; 4-methyl-2-oxopentaoate)
   4mop + coa + nad <=> co2 + ivcoa + nadh  (cytoplasm)
   Genes: Rfer_3554 or Rfer_3553

10. acyl-CoA dehydrogenase (isovaleryl-CoA)
   ivcoa + nad => 3mb2coa + h + nadh  (cytoplasm)
   Genes: Rfer_0523

11. ketol-acid reductoisomerase (2,3-dihydroxy-3-methylbutanoate), EC 1.1.1.383, 1.1.1.86
   23dhmb + nadp <=> alac-S + h + nadph  (cytoplasm)
   Genes: Rfer_3324

12. 3-oxoacid CoA-transferase (Succinyl-CoA: acetoacetate)
   acac + succoa <=> aacoa + succ  (cytoplasm)
   Genes: (Rfer_1035 and Rfer_1036) or (Rfer_2634 and Rfer_2635)

13. acetolactate synthase (Also catalyzes ACHBS), EC 2.2.1.6
   h + 2 pyr => alac-S + co2  (cytoplasm)
   Genes: Rfer_3322 and Rfer_3323

14. 3-isopropylmalate dehydratase, EC 4.2.1.33
   3c2hmp <=> 2ippm + h2o  (cytoplasm)
   Genes: Rfer_1794 and Rfer_1795

15. L-threonine deaminase, EC 4.3.1.19
   thr-L => 2obut + nh4  (cytoplasm)
   Genes: Rfer_0344 or Rfer_0733 or Rfer_1084

16. 2-aceto-2-hydroxybutanoate synthase, EC 2.2.1.6
   2obut + h + pyr => 2ahbut + co2  (cytoplasm)
   Genes: Rfer_3322 and Rfer_3323

17. ketol-acid reductoisomerase (2-Acetolactate), EC 1.1.1.86
   2ahbut + h + nadph <=> 23dhmp + nadp  (cytoplasm)
   Genes: Rfer_3324

18. Dihydroxy-acid dehydratase (2,3-dihydroxy-3-methylpentanoate), EC 4.2.1.9
   23dhmp => 3mop + h2o  (cytoplasm)
   Genes: Rfer_0456 or Rfer_1921

Genes: Rfer_0456, Rfer_1921, Rfer_1793, Rfer_2345, Rfer_3324, Rfer_1035, Rfer_1036, Rfer_2634, Rfer_2635, Rfer_0523, Rfer_3554, Rfer_3553, Rfer_3322, Rfer_3323, Rfer_0506, Rfer_1794, Rfer_1795, Rfer_2174, Rfer_0344, Rfer_0733, Rfer_1084